Relations of Homo sapiens HAUS4 in Comparative Toxicogenomics Database, through Pathway Commons
Pathway Commons computed the links between genes from records about chemicals. Many just mean that two genes share a chemical or a treatment in the cited papers.

HAUS4 has its expression controlled by INS [PMID 28628672]; NOG [PMID 27188386]; PPARA [PMID 19710929].
HAUS4 is affected by 17beta-estradiol [PMID 22217510, 23019147, 31614463, 32145629]; 3-isobutyl-1-methyl-7H-xanthine [PMID 28628672]; CH-223191 [PMID 28655636]; Enterolactone [PMID 19167446]; N(alpha)-methyl-L-tryptophan [PMID 31054353]; Selenium [PMID 19244175]; Vitamin E [PMID 19244175]; atrazine [PMID 22378314, 25929836, 31315571]; benzo[a]pyrene [PMID 20106945, 32717239]; bisphenol A [PMID 28505145, 28628672, 30903817, 31601247]; caffeine [PMID 35688186]; calcitriol [PMID 21592394]; cisplatin [PMID 27392435]; copper(II) sulfate [PMID 19549813]; coumestrol [PMID 19167446]; cyclosporin A [PMID 20106945, 25562108, 27989131]; dexamethasone [PMID 28628672]; dicrotophos [PMID 28302478]; dorsomorphin [PMID 27188386]; doxorubicin [PMID 29803840]; formaldehyde [PMID 23649840]; indometacin [PMID 28628672]; lead(0) [PMID 31636367]; methotrexate [PMID 24449571]; methylmercury chloride [PMID 28001369].
HAUS4 is affected by norethisterone acetate [PMID 22217510]; paracetamol [PMID 21420995]; perfluorohexanesulfonic acid [PMID 25812627]; perfluorooctane-1-sulfonic acid [PMID 25812627]; phenylmercury acetate [PMID 26272509, 27188386]; pirinixic acid [PMID 19710929]; potassium chromate [PMID 22714537]; testosterone [PMID 21592394, 33359661]; tunicamycin [PMID 29453283]; valproic acid [PMID 17963808, 23179753, 25192806, 25979313, 28001369].